Olfr1112 (MGI:MGI:3030946)
Organism: Mus musculus
Type: Gene Ontology causal activity model

Annotated activities:
- Or12e1 acts causally upstream of or within sensory perception of smell [sequence alignment: PMID 14611657]
- Or12e1 acts causally upstream of or within G protein-coupled receptor signaling pathway [sequence alignment: PMID 14611657]
- Or12e1 has olfactory receptor activity [sequence alignment: PMID 14611657]
Other statements:
- Or12e1 (located in membrane) [sequence alignment: PMID 14611657]